CSNK1G3: innate immunity interactions
Curated in InnateDB. Organism: Homo sapiens.

- CSNK1G3 interacts with ELAVL1 (physical association; CSNK1G3 rna). anti bait coimmunoprecipitation, epithelial cell, cervical cell line, PMID 19322201